MNXR206434: reaction in the MetaNetX namespace

Reaction: Propranolol glucuronide [side 1] + H(+) [side 1] + ADP [side 1] + phosphate [side 1] = Propranolol glucuronide [side 2] + ATP [side 1] + H2O [side 1]
Mass and charge balanced. Transport between compartments.

The same reaction in each source database:
- VMH PROPL_GLCabc: Water [cytosol] + ATP [cytosol] + Propranolol Glucuronide [extracellular] => h [cytosol] + ADP [cytosol] + hydrogenphosphate [cytosol] + Propranolol Glucuronide [cytosol]
